ModelSEED biochemistry: EC 6.4.-

1 reactions.

Vitamin K1 oxide + Gla protein <=> Reduced Vitamin K + Gla protein precursor
  rxn06863, rxn06863; EC 6.4.-.-; not balanced as written (MI:C:-21/H:-36/O:-3/R:1|CI:1)